ZBTB8OS (Homo sapiens): relations recorded in HumanCyc
The pairs below are inferred automatically from reactions and complexes. Any citations are for those, not for the pair itself.

ZBTB8OS catalyses a step that precedes the step catalysed by GUK1 [PMID 8663313, 21311021]; NT5C2 [PMID 10766785, 21311021].